Possible Homo sapiens genes, matched automatically to the figure's text: SYK, BCL10, NLRP3, IL1R1

Caption: The maturation of DCs and IL-1α/β mediated by CARD9. The synthesis of IL-1α/β involves two signals, signal 1 comes from ITAM-Syk-mediated pro-IL-1α/β synthesis, and signal 2 comes from Syk-mediated NLRP3 inflammasome activation. Bioactive IL-1α/β can prime T cells via IL-1R1-MyD88 pathway (A). Immature DCs can recognize and take up pathogens, initiating the innate immunity. The maturation of DCs requires CARD9, and mature DCs could present antigens to naïve T cells and induce their differentiation, thus mediating the adaptive immunity (B).
Paper: The adaptor protein CARD9, from fungal immunity to tumorigenesis. Ying Wang, et al. Am J Cancer Res. 2020;10(8):2203-2225. PMC7471374, Figure 3
Pathway figure: Maturation of DCs and IL-1A/B mediated by CARD9
